slc12a5b (ZFIN:ZDB-GENE-080707-1)
Organism: Danio rerio
Type: Gene Ontology causal activity model

Annotated activities:
- slc12a5b acts causally upstream of or within posterior lateral line neuromast development [mutant phenotype: PMID 23300475]
- slc12a5b acts causally upstream of or within retina development in camera-type eye [mutant phenotype: PMID 20498234]